Organism: Mus musculus

Receptors in cell-cell communication lists:
- Fzd1 (Frizzled-1): listed by OmniPath ligrecextra; stimulation
- Fzd10 (Frizzled-10): listed by OmniPath ligrecextra; stimulation
- Fzd2 (Frizzled-2): listed by OmniPath ligrecextra; stimulation
- Fzd3 (Frizzled-3): listed by OmniPath ligrecextra; stimulation
- Fzd4 (Frizzled-4): listed by OmniPath ligrecextra; stimulation
- Fzd5 (Frizzled-5): listed by OmniPath ligrecextra; stimulation
- Fzd6 (Frizzled-6): listed by OmniPath ligrecextra; stimulation
- Fzd7 (Frizzled-7): listed by OmniPath ligrecextra; stimulation
- Fzd8 (Frizzled-8): listed by OmniPath ligrecextra; stimulation; PMID 15454084, 17035295
- Fzd9 (Frizzled-9): listed by OmniPath ligrecextra; stimulation

Ligand: Ryk
Protein name: Inactive tyrosine-protein kinase RYK